# NADH kinase POS5, mitochondrial (POS5, YPL188W, UniProt Q06892)

Organism: Saccharomyces cerevisiae S288C
EC: 2.7.1.86
Location: Mitochondrion matrix
General function: Involved in NAD+ kinase activity
Specific function: Phosphorylates both NADH and NAD(+), with a twofold preference for NADH. Anti-oxidant factor and key source of the cellular reductant NADPH

## Reactions
Adenosine triphosphate + NAD => NADP + hydron + ADP

## Metabolites
Adenosine triphosphate; NAD; NADH; NAD(+); NADPH; NADP; hydron; ADP

## Gene Ontology
Function: transferase activity, transferring phosphorus-containing groups; kinase activity; NAD+ kinase activity; catalytic activity; transferase activity
Process: metabolic process

## References
PMID 9169875, PMID 2547755, PMID 12727869